An enzyme class
Reactions measured:
- ATP + H2O <-> ADP + Phosphate

EC 7.4.2.8, protein-secreting ATPase (SABIO-RK enzyme)
Class: Translocases > Catalysing the translocation of amino acids and peptides > Linked to the hydrolysis of a nucleoside triphosphate